Loss of LKB1 drives the tumor immune escape
The Importance of STK11/LKB1 Assessment in Non-Small Cell Lung Carcinomas. Baharia Mograbi, et al. Diagnostics (Basel). 2021 Feb;11(2):196. PMC7912095, F2

Loss of LKB1 drives the tumor immune escape. The loss of LKB1, the second most commonly altered tumor suppressor in NSCLC, promotes the production of SAM, a substrate for the DNA and histone methyltransferases DNMT1, EZH2 and other epigenetic silencing enzymes. This downregulates the expression of STING, impairing dsDNA sensing, and thereby the expression of immune checkpoint regulating proteins like PD-L1 and T cell chemokines. Therefore, the LKB1-deficient tumors are characterized by a so-called “cold” immunosuppressive tumor microenvironment (blue), which shows the striking infiltration of immunosuppressive cells (TAN; tumor-associated neutrophil; Treg, T lymphocyte regulator, blue) and the exclusion of inflamed immune cells (CD8 T cells, NK, CD4 T cells and M1; Macrophage type 1, red). Epigenetic therapies that reactivate LKB1 or the STING pathway may boost an anticancer immune response in LKB1-deficient cancers with the resistance to immune-checkpoint blockade (ICI, immune checkpoint inhibitor).

Candidate Homo sapiens genes, from OCR of the figure and alias matching: KRAS, MIR17, MIR93, MIR9-3, EZH2, DNMT1, CD4, CCL5, CXCL12
Candidate Mus musculus genes, from OCR of the figure and alias matching: Kras, Mir17, Mir93, Mir9-3, Ezh2, Dnmt1, Cd4, Ccl5, Cxcl12
